Organism: Homo sapiens
Source: MitoCarta3.0 (Rath et al. 2021, PMID:33174596)

Members (14):
- SIRT5 (sirtuin 5): (matrix)
- NMNAT3 (nicotinamide nucleotide adenylyltransferase 3): (matrix)
- SIRT3 (sirtuin 3): (matrix)
- NAXD (NAD(P)HX dehydratase): (inner membrane)
- NOCT (nocturnin): (matrix)
- SLC25A52 (solute carrier family 25 member 52): (inner membrane)
- SIRT4 (sirtuin 4): (matrix)
- NADK2 (NAD kinase 2, mitochondrial): (matrix)
- NUDT13 (nudix hydrolase 13): (matrix)
- SLC25A51 (solute carrier family 25 member 51): (inner membrane)
- NAXE (NAD(P)HX epimerase): (matrix)
- NNT (nicotinamide nucleotide transhydrogenase): (inner membrane)
- KMO (kynurenine 3-monooxygenase): (outer membrane)
- KYAT3 (kynurenine aminotransferase 3): (matrix)

Mitochondrial pathway: NAD biosynthesis and metabolism
Parent terms: is a Metals and cofactors
